Events in order:
1. Molecular initiating event: Activation, Latent Transforming Growth Factor Beta 1 [molecular level]
2. Key event: Activation, Transforming Growth Factor beta pathway [molecular level]
3. Key event: Increase, Differentiation of fibroblasts [cellular level]
4. Key event: Epithelial Mesenchymal Transition [cellular level]
5. Key event: Increase, Collagen accumulation [tissue level]
6. Adverse outcome: Pulmonary fibrosis [organ level]

Causal links:
- Activation, Latent Transforming Growth Factor Beta 1 leads to Activation, Transforming Growth Factor beta pathway (adjacent, evidence high)
- Activation, Transforming Growth Factor beta pathway leads to Increase, Differentiation of fibroblasts (adjacent, evidence high)
- Activation, Transforming Growth Factor beta pathway leads to Epithelial Mesenchymal Transition (adjacent, evidence high)
- Increase, Differentiation of fibroblasts leads to Increase, Collagen accumulation (adjacent, evidence high)
- Epithelial Mesenchymal Transition leads to Increase, Collagen accumulation (adjacent, evidence high)
- Increase, Collagen accumulation leads to Pulmonary fibrosis (adjacent, evidence high)

Prototypical stressors: Carbon nanotubes

Name: Latent Transforming Growth Factor beta1 activation leads to pulmonary fibrosis
Adverse outcome pathway 241, AOP-Wiki. Short name: Latent TGFbeta1 activation leads to pulmonary fibrosis

References:
[1] Ehrhart F, Nymark P, Rieswijk L, Hanspers K, Mélius J: Lung fibrosis (Homo sapiens), http://wikipathways.org/index.php/Pathway:WP3624
[2] Vietti, G., Lison, D., & van den Brule, S. (2015). Mechanisms of lung fibrosis induced by carbon nanotubes: towards an Adverse Outcome Pathway (AOP). Particle and Fibre Toxicology, 13(1), 11. https://doi.org/10.1186/s12989-016-0123-y
[3] Labib, S., Williams, A., Yauk, C. L., Nikota, J. K., Wallin, H., Vogel, U., & Halappanavar, S. (n.d.). Nano-risk Science: application of toxicogenomics in an adverse outcome pathway framework for risk assessment of multi-walled carbon nanotubes. https://doi.org/10.1186/s12989-016-0125-9